MNXR186213: marmesin synthase

Reaction: demethylsuberosin + Reduced flavin + O2 = Flavin + (7S)-marmesin + H2O
Not balanced or not checked.
EC numbers: 1.14.14.66 (marmesin synthase)

The same reaction in each source database:
- ModelSEED rxn45283: O2 + Demethylsuberosin + Reduced flavin = H2O + H+ + Marmesin + Flavin
